tricin biosynthesis (MetaCyc pathway; reactions matched in BKMS-react)

1. S-adenosyl-L-methionine + 3'-O-methyltricetin = S-adenosyl-L-homocysteine + 3',5'-O-dimethyltricetin
   enzyme: no enzyme assigned; tricetin 3',4',5'-O-trimethyltransferase (EC 2.1.1.169); tricin synthase (EC 2.1.1.175)
   note: natural substrates
   ids: MetaCyc RXN-11583; BRENDA BR49277
2. S-adenosyl-L-methionine + 5,7,3',4'-tetrahydroxyflavone = S-adenosyl-L-homocysteine + 5,7,4'-trihydroxy-3'-methoxyflavone
   enzyme: flavone 3'-O-methyltransferase (EC 2.1.1.42) [Arabidopsis thaliana OMT1]; isoflavone 3'-O-methyltransferase (EC 2.1.1.B121); caffeoyl-CoA O-methyltransferase (EC 2.1.1.104) [Arabidopsis thaliana At1g67980, At4g26220, CCOAOMT1]; tricin synthase (EC 2.1.1.175); flavonoid 3',5'-methyltransferase (EC 2.1.1.267)
   note: natural substrates
   ids: KEGG R03587; MetaCyc RXN-12616; SABIO-RK 3370; BRENDA BS319713
3. chrysoeriol + reduced [NADPH-hemoprotein reductase] + dioxygen = selgin + oxidized [NADPH-hemoprotein reductase] + H2O
   enzyme:  (EC 1.14.14.M29)
   note: natural substrates, generic, protein
   ids: MetaCyc RXN-19652
4. (2S)-naringenin + reduced [NADPH-hemoprotein reductase] + dioxygen = apigenin + oxidized [NADPH-hemoprotein reductase] + H2O + H+
   enzyme: flavone synthase II (EC 1.14.19.76)
   note: natural substrates, generic, protein
   ids: MetaCyc RXN-7650
5. apigenin + reduced [NADPH-hemoprotein reductase] + dioxygen = luteolin + oxidized [NADPH-hemoprotein reductase] + H2O
   enzyme: flavonoid 3'-monooxygenase (EC 1.14.14.82) [Arabidopsis thaliana CYP75B1]
   note: natural substrates, generic, protein
   ids: MetaCyc RXN66-587
Gene names in square brackets are Swiss-Prot proteins with that EC number.